ZntR - Vibrionales
Vibrionales, RegPrecise 3

Biological process: Zinc resistance
Effector: Zinc ion, (Zn2+)
Regulator family: MerR
Regulator type: Transcription factor
Regulation mode: activator
Genomes: Vibrio vulnificus CMCP6 (1 genes); Vibrio parahaemolyticus RIMD 2210633 (1 genes); Vibrio cholerae O1 biovar eltor str. N16961 (1 genes); Photobacterium profundum SS9 (1 genes); Vibrio fischeri ES114 (1 genes); Vibrio angustum S14 (1 genes); Vibrio salmonicida LFI1238 (1 genes); Vibrio shilonii AK1 (1 genes); Vibrio splendidus LGP32 (1 genes); Vibrio harveyi ATCC BAA-1116 (1 genes)
Most common sites: ACCTTGGAGCTAGCTCCAAGGT, ACCTTGGAGCTGACTCTAAGGT, ACCTTGAAGTTGACTCCAAGGT, ACCTTGGATTTAACTCCAAGGT, ACCTTGGAGTTAACTCTAAGGT, ACCTTAGACATTACTCCAAGGT

Regulated gene orthologs, most conserved first:
- zntA (Lead, cadmium, zinc and mercury transporting ATPase (EC 3.6.3.3) (EC 3.6.3.5)): 10 of 10 genomes (VV1_2063, VP0959, VC1033, PBPRA1220, VF_1522, VAS14_05123, VSAL_I2067, VSAK1_03780, VS_2083, VIBHAR_01515)
